BT87Q-Globin Gene Therapy Reduces Sickle Hemoglobin Production, Allowing for Ex Vivo Anti-sickling Activity in Human Erythroid Cells
βT87Q-Globin Gene Therapy Reduces Sickle Hemoglobin Production, Allowing for Ex Vivo Anti-sickling Activity in Human Erythroid Cells. Selami Demirci, et al. Mol Ther Methods Clin Dev. 2020 Jun 12;17:912-921. PMC7210457, Figure 5

Ingenuity Pathway Analysis (IPA) Identifies Amino Acid Metabolism, Cancer, and Small-Molecule Biochemistry as a Top Network in βT87Q-Globin-Transduced sHUDEP-2 Cells Compared with GFP-Expressing Cells and Basal Cell Carcinoma Signaling as a Top Network in CD34+ Cells Compared with GFPsHUDEP-2 cells and mobilized CD34+ cells were transduced with GFP control vector (MOI 50) or βT87Q-globin vector (MOI 50) and RNA isolated at day 9 post-transduction. Red denotes upregulated genes, and green denotes downregulated genes.

Text mining of the figure suggests these Homo sapiens genes: CD34, RNU1-3, RNVU1-7, ASIC3, RNU4-2, RNU5B-1, SHISA2, SESN2, PGF, STAP2, TRIM72, EPHA4, RNU4-1, RNU6-1, ADM2, STC2, SYN2, CLSTN2, WNT9A, ALCAM, NR5A2, NXN, PSAT1, OTUB2, TNFRSF25, LAMB1, USP13
